Organism: Cereibacter sphaeroides (strain ATCC 17023 / DSM 158 / JCM 6121 / CCUG 31486 / LMG 2827 / NBRC 12203 / NCIMB 8253 / ATH 2.4.1.) (Rhodobacter sphaeroides)

Sub-pathway: malonyl-CoA from acetyl-CoA
Step 1 of 1: Acetyl-coenzyme A carboxylase carboxyl transferase subunit alpha, gene accA (RHOS4_03520), UniProt Q3J5L4, EC 2.1.3.15
  N(6)-carboxybiotinyl-L-lysyl-[protein] + acetyl-CoA = N(6)-biotinyl-L-lysyl-[protein] + malonyl-CoA [RHEA:54728]
  Location: Cytoplasm
  Evidence for the pathway: by sequence model

Pathway: malonyl-CoA biosynthesis (lipid metabolism) in Cereibacter sphaeroides (strain ATCC 17023 / DSM 158 / JCM 6121 / CCUG 31486 / LMG 2827 / NBRC 12203 / NCIMB 8253 / ATH 2.4.1.) (Rhodobacter sphaeroides).
